MNXR171136: reaction in the MetaNetX namespace

Reaction: 2 monodehydro-L-ascorbate radical (MNXM1106976) + N-tetradecanoyl-(2S)-hydroxyglycine (MNXM746801) + H2O (WATER) = N-tetradecanoylglycine (MNXM587889) + 2 L-ascorbate (MNXM727871) + O2 (MNXM735438)
Mass and charge balanced.
Compounds:
- monodehydro-L-ascorbate radical (MNXM1106976; chebi:59513), C6H6O6, charge -1, SMILES [O]C1=C([O-])C(=O)O[C@@H]1[C@@H](O)CO
- N-tetradecanoyl-(2S)-hydroxyglycine (MNXM746801; chebi:142694), C16H30NO4, charge -1, SMILES CCCCCCCCCCCCCC(=O)N[C@@H](O)C(=O)[O-]
- H2O (WATER; mnx:WATER), H2O, charge 0, SMILES [H]O[H]
- N-tetradecanoylglycine (MNXM587889; chebi:86500), C16H30NO3, charge -1, SMILES CCCCCCCCCCCCCC(=O)NCC(=O)[O-]
- L-ascorbate (MNXM727871; chebi:38290), C6H7O6, charge -1, SMILES O=C1O[C@H]([C@@H](O)CO)C([O-])=C1O
- O2 (MNXM735438; chebi:15379), O2, charge 0, SMILES O=O

The same reaction in each source database:
- Rhea 58544: N-tetradecanoylglycine + 2 L-ascorbate + O2 = N-tetradecanoyl-(2S)-hydroxyglycine + 2 monodehydro-L-ascorbate radical + H2O
